UDP-glucuronate decarboxylase
Rhea reaction RHEA:23916

Enzyme classification: EC 4.1.1.35, UDP-glucuronate decarboxylase
Equation: UDP-alpha-D-glucuronate + H(+) = UDP-alpha-D-xylose + CO2
Left side:
- UDP-alpha-D-glucuronate [UDP-α-D-glucuronate(3−)]: CHEBI:58052; formula C15H19N2O18P2, charge -3; SMILES O=C([O-])[C@H]1O[C@H](OP(=O)([O-])OP(=O)([O-])OC[C@H]2O[C@@H](n3ccc(=O)[nH]c3=O)[C@H](O)[C@@H]2O)[C@H](O)[C@@H](O)[C@@H]1O
- H(+) [hydron]: CHEBI:15378; formula H, charge 1; SMILES [H+]
Right side:
- UDP-alpha-D-xylose [UDP-α-D-xylose(2−)]: CHEBI:57632; formula C14H20N2O16P2, charge -2; SMILES O=c1ccn([C@@H]2O[C@H](COP(=O)([O-])OP(=O)([O-])O[C@H]3OC[C@@H](O)[C@H](O)[C@H]3O)[C@@H](O)[C@H]2O)c(=O)[nH]1
- CO2 [carbon dioxide]: CHEBI:16526; formula CO2, charge 0; SMILES O=C=O
Reaction SMILES (left to right): O=C1C=CN([C@@H]2O[C@H](COP(=O)([O-])OP(=O)([O-])O[C@H]3O[C@H](C(=O)[O-])[C@@H](O)[C@H](O)[C@H]3O)[C@@H](O)[C@H]2O)C(=O)N1.[H+]>>O=C1C=CN([C@@H]2O[C@H](COP(=O)([O-])OP(=O)([O-])O[C@H]3OC[C@@H](O)[C@H](O)[C@H]3O)[C@@H](O)[C@H]2O)C(=O)N1.O=C=O
Status: approved, chemically balanced.
Gene Ontology function: GO:0048040 UDP-glucuronate decarboxylase activity
Cross-references: Reactome R-HSA-8863761.2; MetaCyc UDP-GLUCURONATE-DECARBOXYLASE-RXN; KEGG R01384
Comment: Published in: "Biosynthesis of uridine diphosphate D-xylose. 1. Uridine diphosphate glucuronate carboxy-lyase of wheat germ." Ankel, H. and Feingold, D.S. Biochemistry 4 (1965) 2468–2475. DOI: 10.1021/bi00887a028

Enzymes curated in Swiss-Prot (14 proteins, 7 organisms):
- Arabidopsis thaliana (Mouse-ear cress): UXS4, UDP-glucuronic acid decarboxylase 4 (Q8S8T4); UXS1, UDP-glucuronic acid decarboxylase 1 (Q8VZC0; physiological direction left-to-right; experimental; PMID:12481102); UXS3, UDP-glucuronic acid decarboxylase 3 (Q9FIE8); UXS2, UDP-glucuronic acid decarboxylase 2 (Q9LZI2; physiological direction left-to-right; experimental; PMID:15655675); AXS2, UDP-D-apiose/UDP-D-xylose synthase 2 (Q9SGE0; physiological direction left-to-right; by similarity); UXS5, UDP-glucuronic acid decarboxylase 5 (Q9SN95); AXS1, UDP-D-apiose/UDP-D-xylose synthase 1 (Q9ZUY6; physiological direction left-to-right; experimental; PMID:12969423); UXS6, UDP-glucuronic acid decarboxylase 6 (Q9ZV36)
- Homo sapiens (Human): UXS1, UDP-glucuronic acid decarboxylase 1 (Q8NBZ7; physiological direction left-to-right; experimental; PMID:22810237, PMID:23656592, PMID:25521717, PMID:40836090)
- Rattus norvegicus (Rat): Uxs1, UDP-glucuronic acid decarboxylase 1 (Q5PQX0; physiological direction left-to-right; experimental; PMID:11877387)
- Danio rerio (Zebrafish) (Brachydanio rerio): uxs1, UDP-glucuronic acid decarboxylase 1 (Q6GMI9; physiological direction left-to-right; curator inference; PMID:20226781)
- Mus musculus (Mouse): Uxs1, UDP-glucuronic acid decarboxylase 1 (Q91XL3; physiological direction left-to-right; by similarity)
- Pongo abelii (Sumatran orangutan) (Pongo pygmaeus abelii): UXS1, UDP-glucuronic acid decarboxylase 1 (Q5R885; physiological direction left-to-right; by similarity)
- Xenopus tropicalis (Western clawed frog) (Silurana tropicalis): uxs1, UDP-glucuronic acid decarboxylase 1 (Q6DF08; physiological direction left-to-right; by similarity)

Literature: PMID:12969423, PMID:20847005, PMID:15849307
